Curated chemical-gene interactions, Comparative Toxicogenomics Database
Organism: Homo sapiens

The compound results in decreased secretion of protein:
- CCK (PMID 11148435)
- CGA (PMID 1518435)
- GH1 (PMID 1561523)
- INS (PMID 8422773)
- SST (PMID 16601281)
- TSHB (PMID 1518433)

The compound results in decreased expression of protein:
- GH (PMID 16670150)
- GH1 (PMID 1516598)
- IGF1 (PMID 10806600)
- INS (PMID 7493436)
- TP53 (PMID 21764706)
- VEGFA (PMID 19624890)

The compound affects the expression of protein:
- GH1, IGF1 (PMID 16449332)
- PRL (PMID 2111918)

The compound results in increased expression of protein:
- FAS, FASLG (PMID 18642777)

The compound results in decreased activity of protein:
- ABCB11 (PMID 23956101)

The compound results in increased activity of protein:
- CASP3 (PMID 16601281)

The compound results in decreased susceptibility to protein:
- CCK (PMID 2883060)

The compound affects the secretion of protein:
- INS (PMID 2111918)

Interactions in context:
- the compound promotes the reaction [BMP2 protein results in increased expression of ID1 mRNA] (PMID 23137853)
- the compound promotes the reaction [BMP4 protein results in increased expression of ID1 mRNA] (PMID 23137853)
- the compound promotes the reaction [BMP6 protein results in increased expression of ID1 mRNA] (PMID 23137853)
- the compound promotes the reaction [BMP7 protein results in increased expression of ID1 mRNA] (PMID 23137853)
- [the compound results in increased activity of SSTR2 protein] which results in increased activity of CASP3 protein (PMID 16954443)
- [Celecoxib co-treated with the compound] results in increased expression of GDF15 mRNA (PMID 17959037)
- the compound inhibits the reaction [Hydrocortisone results in increased expression of INS protein] (PMID 7792821, 7917157)
- [the compound results in increased activity of SSTR2 protein] which results in increased expression of KRT18 protein modified form (PMID 16954443)
- the compound inhibits the reaction [TRH protein affects the activity of TSHB protein] (PMID 1518433)

Effects on cell and tissue processes:
- [Celecoxib co-treated with the compound] results in increased apoptotic process, in Stomach (PMID 17959037)
- [the compound results in increased activity of SSTR2 protein] which results in increased apoptotic process, in Somatotrophs, Tumor Cells, Cultured (PMID 16954443)
- the compound results in increased apoptotic process, in Pancreas, Cell Line, Tumor (PMID 11299782, 15259086, 16900788)
- the compound results in increased apoptotic process, in Liver, Cell Line, Tumor (PMID 18642777)
- the compound results in increased apoptotic process, in Colon, Cell Line, Tumor (PMID 19320286)
- SSTR2 protein promotes the reaction [the compound results in increased apoptotic process], in Pancreas, Cell Line, Tumor (PMID 15259086)
- Bucladesine inhibits the reaction [the compound results in increased cell cycle], in Caco-2 Cells (PMID 8701039)
- the compound results in increased cell cycle, in Caco-2 Cells (PMID 8701039)
- the compound affects cell differentiation, in Caco-2 Cells (PMID 8701039)
- Bucladesine inhibits the reaction [the compound results in increased cell population proliferation], in Caco-2 Cells (PMID 8701039)
- [Mitomycin results in decreased cell population proliferation] which results in decreased susceptibility to the compound, in Caco-2 Cells (PMID 8701039)
- the compound results in decreased cell population proliferation, in Pancreas, Cell Line, Tumor (PMID 15259086)
- the compound results in decreased cell population proliferation, in Colon, Cell Line, Tumor (PMID 19320286)
- the compound results in decreased cell population proliferation, in Breast, Epithelial Cells, Tumor Cells, Cultured (PMID 7529213)
- the compound results in decreased cell population proliferation, in Breast, Fibroblasts, Cells, Cultured (PMID 7529213)
- the compound results in increased cell population proliferation, in Caco-2 Cells (PMID 8701039)
- the compound results in increased cell population proliferation, in Stomach (PMID 21764706)
- SSTR2 protein promotes the reaction [the compound results in decreased cell population proliferation], in Pancreas, Cell Line, Tumor (PMID 15259086)
- the compound results in decreased lipid catabolic process, in Abdomen, Adipose Tissue (PMID 17697029)
- the compound results in increased lipid catabolic process, in Abdomen, Adipose Tissue (PMID 17697029)
- the compound results in decreased positive regulation of cortisol secretion, in Adrenal Cortex (PMID 20529775)
- the compound promotes the reaction [Propranolol results in decreased regulation of blood pressure], in Portal Vein (PMID 17608776)
- the compound results in increased regulation of blood pressure, in Blood Vessels (PMID 2060092)
- the compound results in increased vasoconstriction, in Blood Vessels (PMID 1385068)

Compound: Octreotide (MeSH D015282)
